Reaction catalysed:
- (2E,6E)-farnesyl diphosphate = delta-guaiene + diphosphate
Rhea reactions: (2E,6E)-farnesyl diphosphate = delta-guaiene + diphosphate (RHEA:31831)
Cofactors recorded on its proteins: Mg(2+) (4), Mn(2+) (1)
Pathways recorded on its proteins:
- Secondary metabolite biosynthesis; terpenoid biosynthesis (4)

Swiss-Prot proteins (4 in 2 organisms):
- Aquilaria crassna (Eagle wood): C2 (D0VMR6), C3 (D0VMR7), C4 (D0VMR8)
- Pogostemon cablin (Patchouli) (Mentha cablin): Q49SP3

This is EC 4.2.3.93, delta-guaiene synthase.
Class: Lyases (EC 4.-.-.-) > Carbon-oxygen lyases (EC 4.2.-.-) > Acting on phosphates (EC 4.2.3.-)
Comments:
- In Aquilaria crassna three clones of the enzyme gave about 80% delta-guaiene and 20% alpha-guaiene (see also EC 4.2.3.87).
- A fourth clone gave 54% delta-guaiene and 45% alpha-guaiene.
- The enzyme from Pogostemon cablin gives 13% delta-guaiene as well as 37% (-)-patchoulol (see EC 4.2.3.70), 13% alpha-guaiene (see EC 4.2.3.87), and traces of at least ten other sesquiterpenoids.
